LINC02064 (Homo sapiens): relations recorded in Comparative Toxicogenomics Database

LINC02064 is affected by avobenzone [PMID 31016361].